MNXR197631: reaction in the MetaNetX namespace

Reaction: UDP (MNXM1102128) + Luteolinidin 3-O-glucoside (MNXM1366863) + H(+) (MNXM1) = UDP-alpha-D-glucose (MNXM1364019) + luteolinidin (MNXM1372571)
Mass and charge balanced.
Compounds:
- UDP (MNXM1102128; chebi:58223), C9H11N2O12P2, charge -3, SMILES O=C1C=CN([C@@H]2O[C@H](COP(=O)([O-])OP(=O)([O-])[O-])[C@@H](O)[C@H]2O)C(=O)N1
- Luteolinidin 3-O-glucoside (MNXM1366863; chebi:176107), C21H21O10, charge 1, SMILES OC[C@H]1O[C@@H](OC2=CC(O)=CC3=[O+]C(C4=CC(O)=C(O)C=C4)=CC=C23)[C@H](O)[C@@H](O)[C@@H]1O
- H(+) (MNXM1; mnx:PROTON), H, charge 1, SMILES [H+]
- UDP-alpha-D-glucose (MNXM1364019; chebi:58885), C15H22N2O17P2, charge -2, SMILES O=C1C=CN([C@@H]2O[C@H](COP(=O)([O-])OP(=O)([O-])O[C@H]3O[C@H](CO)[C@@H](O)[C@H](O)[C@H]3O)[C@@H](O)[C@H]2O)C(=O)N1
- luteolinidin (MNXM1372571; chebi:6584), C15H11O5, charge 1, SMILES OC1=CC2=[O+]C(C3=CC(O)=C(O)C=C3)=CC=C2C(O)=C1
EC numbers: 2.4.1

The same reaction in each source database:
- MetaCyc RXN-14424: UDP-alpha-D-glucose + luteolinidin => luteolinidin 5-O-beta-D-glucoside + UDP + 2 H+
